# heme b
Type: small molecule
Organism: Homo sapiens
Identifier: CHEBI:26355

Targets:
heme b (small molecule) up-regulates the activity of CYCS by chemical modification. PMID 23150584